Curated chemical-gene interactions, Comparative Toxicogenomics Database
Organism: Homo sapiens

The compound results in decreased expression of mRNA:
- CCND3, CDH5, SEMA4D, VEGFA (PMID 23376478)
- ACTA2, COL1A1, TGFB1 (PMID 38925513)

The compound results in decreased phosphorylation of protein:
- AKT1, JAK2, STAT3 (PMID 38925513)

The compound results in decreased expression of protein:
- ACTA2, COL1A1 (PMID 38925513)

The compound results in increased expression of mRNA:
- CDKN1A (PMID 23376478)

Effects on cell and tissue processes:
- the compound inhibits the reaction [CD40LG protein inhibits the reaction [[Medroxyprogesterone Acetate co-treated with Bezafibrate] results in increased apoptotic process]], in Lymphocytes, Tumor Cells, Cultured (PMID 20634492)
- the compound results in decreased cell population proliferation, in HL-60 Cells (PMID 28756149)
- the compound results in decreased cell population proliferation, in Jurkat Cells (PMID 28756149)
- the compound results in decreased cell population proliferation, in Blood, Cell Line, Tumor (PMID 28756149)
- the compound results in decreased cell population proliferation, in A549 Cells (PMID 28756149)
- the compound results in decreased cell population proliferation, in Lung, Cell Line, Tumor (PMID 28756149)
- the compound results in decreased cell population proliferation, in HT29 Cells (PMID 28756149)
- the compound results in decreased cell population proliferation, in Colon, Cell Line, Tumor (PMID 28756149)
- the compound results in decreased cell population proliferation, in Stomach, Cell Line, Tumor (PMID 28756149)
- the compound results in decreased cell population proliferation, in Pancreas, Cell Line, Tumor (PMID 28756149)
- the compound results in decreased cell population proliferation, in Ovary, Cell Line, Tumor (PMID 28756149)
- the compound results in decreased cell population proliferation, in HeLa Cells (PMID 28756149)
- the compound results in decreased cell population proliferation, in Breast, Cell Line, Tumor (PMID 28756149)
- the compound results in decreased cell population proliferation, in MCF-7 Cells (PMID 28756149)
- the compound results in decreased cell population proliferation, in Bone and Bones, Cell Line, Tumor (PMID 28756149)
- the compound results in decreased cell population proliferation, in Skin, Fibroblasts (PMID 28756149)

Compound: lycorine (MeSH C015330)
